Pyruvate kinase (gene PKM, UniProt B3IVN4, BMDBP00449)

Organism: Bos taurus
Type: enzyme
General function: Carbohydrate transport and metabolism

Associated metabolites
Pyruvic acid; Phosphoenolpyruvic acid; Magnesium; Potassium; ADP